An enzyme

Reaction:
L-phenylalanine + O2 = 2-phenylacetamide + CO2 + H2O

Reactions in KEGG:
L-Phenylalanine + Oxygen <=> 2-Phenylacetamide + CO2 + H2O (R00690)

Substrates:
L-phenylalanine; O2

Products:
2-phenylacetamide; CO2; H2O

Pathways:
Phenylalanine metabolism (map00360)
Metabolic pathways (map01100)

The enzyme described above: phenylalanine 2-monooxygenase
EC 1.13.12.9
Class: Oxidoreductases > Acting on single donors with incorporation of molecular oxygen (oxygenases) > With incorporation of one atom of oxygen (internal monooxygenases or internal mixed-function oxidases)
Systematic name: L-phenylalanine:oxygen 2-oxidoreductase (decarboxylating)
Also called: L-phenylalanine oxidase (deaminating and decarboxylating); phenylalanine (deaminating, decarboxylating)oxidase

Comment:
The reaction shown above is about 80% of the reaction catalysed; the remaining 20% is: L-phenylalanine + O2 + H2O = 3-phenylpyruvic acid + ammonia + H2O2 a reaction similar to that of EC 1.4.3.2, L-amino-acid oxidase.

Orthologs:
phenylalanine 2-monooxygenase (pao, K21795)

History:
EC 1.13.12.9 created 1986, modified 2003

References:
Koyama H. Purification and characterization of a novel L-phenylalanine oxidase (Deaminating and decarboxylating) from Pseudomonas sp. P-501. J Biochem 92:1235-40 (1982) PMID:7174643
Koyama H. Oxidation and oxygenation of L-amino acids catalyzed by a L-phenylalanine oxidase (deaminating and decarboxylating) from Pseudomonas sp. P-501. J Biochem (Tokyo) 96:421-7 (1984) PMID:6501250
Koyama H. A simple and rapid enzymatic determination of L-phenylalanine with a novel L-phenylalanine oxidase (deaminating and decarboxylating) from Pseudomonas sp. P-501. Clin Chim Acta 136:131-6 (1984) PMID:6692570
Koyama H and Suzuki H. Spectral and kinetic studies on Pseudomonas L-phenylalanine oxidase (deaminating and decarboxylating). J Biochem (Tokyo) 100:859-66 (1986) PMID:3818566
